Stuttering, Familial Persistent 1
Organism: Homo sapiens
Source: DisGeNet, disease

Members (2):
1. AP4E1, CNTNAP2